# S-adenosyl-L-methionine:uroporphyrin-III C-methyltransferase
KEGG reaction R02864

## Equation
Siroheme + 2 H+ <=> Fe2+ + Sirohydrochlorin

## Compounds
  H+ (C00080, H)
  Siroheme (C00748, C42H44FeN4O16)
  Sirohydrochlorin (C05778, C42H46N4O16)
  Fe2+ (C14818, Fe)

## Substrate-product pairs
  Siroheme / Sirohydrochlorin (RC01012)

## Pathways
  Porphyrin metabolism (map00860)
  Metabolic pathways (map01100)
  Biosynthesis of secondary metabolites (map01110)
  Biosynthesis of cofactors (map01240)

## Modules
  Siroheme biosynthesis, glutamyl-tRNA => siroheme (M00846)

## Enzymes
  sirohydrochlorin ferrochelatase (EC 4.99.1.4)

## Orthologs
  uroporphyrin-III C-methyltransferase / precorrin-2 dehydrogenase / sirohydrochlorin ferrochelatase (cysG, K02302): E. coli cysG
  precorrin-2 dehydrogenase / sirohydrochlorin ferrochelatase (MET8, K02304): budding yeast MET8
  sirohydrochlorin ferrochelatase (sirB, K03794): Arabidopsis SIRB

## Comment
  multifunctional enzyme: siroheme synthase: sirohydrochlorin ferrochelatase (R03194+R03947+R02864)
  following after R03947

## Cross-references
  RHEA: 24363
